Organism: Homo sapiens
Source: CORUM
Cell line: HEK293 cells
Purification: anti bait coimmunoprecipitation; anti tag coimmunoprecipitation
Reference: PMID 14976264

Subunits (2):
- FOXO3 (forkhead box O3): Forkhead box protein O3
- SIRT1 (sirtuin 1): NAD-dependent protein deacetylase sirtuin-1

Complex: FOXO3-SIRT1 complex, oxidative stress stimulated
SIRT1 and transcription factor FOXO3 formed a complex in cells in response to oxidative stress, and SIRT1 deacetylated FOXO3 in vitro and within cells. SIRT1 increased FOXO3's ability to induce cell cycle arrest and resistance to oxidative stress but inhibited FOXO3's ability to induce cell death.
Functions: response to reactive oxygen species; nucleus; regulation of DNA-templated transcription; response to oxidative stress; negative regulation of apoptotic process; regulation of RNA biosynthetic process
